# Glucagon receptor family
Class: G protein-coupled receptor

Members:
1. GHRH receptor: GHRHR (growth hormone releasing hormone receptor)
2. GIP receptor: GIPR (gastric inhibitory polypeptide receptor)
3. GLP-1 receptor: GLP1R (glucagon like peptide 1 receptor)
4. GLP-2 receptor: GLP2R (glucagon like peptide 2 receptor)
5. glucagon receptor: GCGR (glucagon receptor)
6. secretin receptor: SCTR (secretin receptor)